MNXR153948: Beta oxidation of 3-S-hydroxy-pravastatin-CoA to tetranor-CoA in hepatocytes, peroxisomes

Reaction: 2 NADH (MNXM10) + 2 acetyl-CoA (MNXM1104266) + 2 H2O2 (MNXM732620) + 3'-S-hydroxy-pravastatin-tetranor-CoA (MNXM744435) = 2 CoA (MNXM727276) + O2 (MNXM735438) + 3'-S-hydroxy-pravastatin-CoA (MNXM744433) + 2 NAD(+) (MNXM8) + 2 H2O (WATER)
Not balanced or not checked.
Compounds:
- NADH (MNXM10; chebi:57945), C21H27N7O14P2, charge -2, SMILES NC(=O)C1=CN([C@@H]2O[C@H](COP(=O)([O-])OP(=O)([O-])OC[C@H]3O[C@@H](N4C=NC5=C4N=CN=C5N)[C@H](O)[C@@H]3O)[C@@H](O)[C@H]2O)C=CC1
- acetyl-CoA (MNXM1104266; chebi:57288), C23H34N7O17P3S, charge -4, SMILES CC(=O)SCCNC(=O)CCNC(=O)[C@H](O)C(C)(C)COP(=O)([O-])OP(=O)([O-])OC[C@H]1O[C@@H](N2C=NC3=C2N=CN=C3N)[C@H](O)[C@@H]1OP(=O)([O-])[O-]
- H2O2 (MNXM732620; chebi:16240), H2O2, charge 0, SMILES [H]OO[H]
- 3'-S-hydroxy-pravastatin-tetranor-CoA (MNXM744435; biggM:3hpvstetcoa)
- CoA (MNXM727276; chebi:57287), C21H32N7O16P3S, charge -4, SMILES CC(C)(COP(=O)([O-])OP(=O)([O-])OC[C@H]1O[C@@H](N2C=NC3=C2N=CN=C3N)[C@H](O)[C@@H]1OP(=O)([O-])[O-])[C@@H](O)C(=O)NCCC(=O)NCCS
- O2 (MNXM735438; chebi:15379), O2, charge 0, SMILES O=O
- 3'-S-hydroxy-pravastatin-CoA (MNXM744433; biggM:3hpvscoa)
- NAD(+) (MNXM8; chebi:57540), C21H26N7O14P2, charge -1, SMILES NC(=O)C1=CC=C[N+]([C@@H]2O[C@H](COP(=O)([O-])OP(=O)([O-])OC[C@H]3O[C@@H](N4C=NC5=C4N=CN=C5N)[C@H](O)[C@@H]3O)[C@@H](O)[C@H]2O)=C1
- H2O (WATER; mnx:WATER), H2O, charge 0, SMILES [H]O[H]

The same reaction in each source database:
- BiGG 3HPVSTETCOAhcx (Beta oxidation of 3-S-hydroxy-pravastatin-CoA to tetranor-CoA in hepatocytes, peroxisomes): 2 Acetyl-CoA + 2 Hydrogen peroxide + 2 H+ + 2 Nicotinamide adenine dinucleotide - reduced + 3'-S-hydroxy-pravastatin-tetranor-CoA = 2 Coenzyme A + 2 H2O H2O + 2 Nicotinamide adenine dinucleotide + O2 O2 + 3'-S-hydroxy-pravastatin-CoA
